Pathway figure: The proposed p75NTR- and GIRK channel-mediated cell death signaling pathway
Paper: p75 Neurotrophin Receptor Mediates Neuronal Cell Death by Activating GIRK Channels through Phosphatidylinositol 4,5-Bisphosphate. Elizabeth J. Coulson, et al. J Neurosci. 2008 Jan 2;28(1):315-324. PMC6671158, F7
Text mining of the figure suggests these Homo sapiens genes: CASP2, CASP3, RAC1, CASP5, CASP6, CASP4, CASP8, CASP9, CASP10, CASP7, CASP14, CASP1, NGFR, RAC3, RAC2, NFIC, RHOG, NTSR1, CASP12, NGF

Caption: Model of the proposed p75NTR- and GIRK channel-mediated cell death signaling pathway. Death signaling is activated by metalloprotease cleavage of p75NTR after stimulation by mature or proneurotrophins (NGF). The C-terminal fragment of p75NTR activates Rac, which in turn activates PIPKI, with signal transduction assisted by colocalization of signaling molecules within lipid raft-like membrane domains. The locally generated PtdIns(4,5)P2 (PIP2) then binds to the C-terminal domain of neighboring GIRK2 subunits, activating GIRK1/2 heterotrimeric channels. The resulting efflux of potassium through the GIRK channels lowers the intracellular potassium concentration, releasing inhibition of the apoptosome, and resulting in capsase activation and ultimately cell death.
